MNXR165387: peptidyl-glutaminase

Reaction: [protein]-C-terminal-L-glutamine (MNXM1090943) + H2O (WATER) = [protein]-C-terminal-L-glutamate (MNXM1090944) + NH4(+) (MNXM729302)
Not balanced or not checked.
EC numbers: 3.5.1.43 (peptidyl-glutaminase)

The same reaction in each source database:
- Rhea 10032: [protein]-C-terminal-L-glutamine + H2O = [protein]-C-terminal-L-glutamate + NH4(+)
